A KEGG ortholog group

## Reactions catalysed
  3',5'-Cyclic AMP + H2O <=> AMP (R00191)
  3',5'-Cyclic GMP + H2O <=> GMP (R01234)

## Pathways
  Purine metabolism (map00230)
  Metabolic pathways (map01100)
  cGMP-PKG signaling pathway (map04022)
  cAMP signaling pathway (map04024)
  Apelin signaling pathway (map04371)
  Insulin signaling pathway (map04910)
  Progesterone-mediated oocyte maturation (map04914)
  Glucagon signaling pathway (map04922)
  Regulation of lipolysis in adipocytes (map04923)
  Renin secretion (map04924)
  Morphine addiction (map05032)

## Functional classification
  Enzymes > 3. Hydrolases > 3.1  Acting on ester bonds > 3.1.4  Phosphoric-diester hydrolases > 3.1.4.17  3',5'-cyclic-nucleotide phosphodiesterase

Name of this ortholog: cGMP-inhibited 3',5'-cyclic phosphodiesterase B
KEGG ortholog K13296
Symbol: PDE3B
EC: 3.1.4.17

## Genes in model organisms
  Homo sapiens (human): PDE3A, PDE3B
  Mus musculus (house mouse): Pde3b
  Rattus norvegicus (rat): Pde3b
  Danio rerio (zebrafish): pde3b

## Cross-references
  GO: 0004119

## References
  Kitamura T et al. Insulin-induced phosphorylation and activation of cyclic nucleotide phosphodiesterase 3B by the serine-threonine kinase Akt. Mol Cell Biol 19:6286-96 (1999) doi:10.1128/MCB.19.9.6286
